phosphinate(out) + ATP + H2O = phosphinate(in) + ADP + phosphate + H(+)
Rhea reaction RHEA:48512

Left side:
- phosphinate (outside): CHEBI:29198; formula H2O2P, charge -1; SMILES O=[PH2][O-]
- ATP [ATP(4−)]: CHEBI:30616; formula C10H12N5O13P3, charge -4; SMILES Nc1ncnc2c1ncn2[C@@H]1O[C@H](COP(=O)([O-])OP(=O)([O-])OP(=O)([O-])[O-])[C@@H](O)[C@H]1O
- H2O [water]: CHEBI:15377; formula H2O, charge 0; SMILES O
Right side:
- phosphinate (inside): CHEBI:29198; formula H2O2P, charge -1; SMILES O=[PH2][O-]
- ADP [ADP(3−)]: CHEBI:456216; formula C10H12N5O10P2, charge -3; SMILES Nc1ncnc2c1ncn2[C@@H]1O[C@H](COP(=O)([O-])OP(=O)([O-])[O-])[C@@H](O)[C@H]1O
- phosphate [hydrogenphosphate]: CHEBI:43474; formula HO4P, charge -2; SMILES O=P([O-])([O-])O
- H(+) [hydron]: CHEBI:15378; formula H, charge 1; SMILES [H+]
Reaction SMILES (left to right): [H]P([H])(=O)[O-].NC1=NC=NC2=C1N=CN2[C@@H]1O[C@H](COP(=O)([O-])OP(=O)([O-])OP(=O)([O-])[O-])[C@@H](O)[C@H]1O.[H]O[H]>>[H]P([H])(=O)[O-].NC1=NC=NC2=C1N=CN2[C@@H]1O[C@H](COP(=O)([O-])OP(=O)([O-])[O-])[C@@H](O)[C@H]1O.O=P([O-])([O-])O.[H+]
Status: approved, transport across a membrane, chemically balanced.

Enzymes curated in Swiss-Prot (1 proteins, 1 organisms):
- Stutzerimonas stutzeri (Pseudomonas stutzeri): htxD, Hypophosphite import ATP-binding protein HtxD (O69063)

Literature: PMID:9791102
